sibutramine
Homo sapiens, Comparative Toxicogenomics Database, MeSH C058254

Sibutramine results in decreased expression of protein:
- BCL2, PSMB5, PSMB8 (PMID 27838152)

Sibutramine results in decreased activity of protein:
- CYP2B6, CYP2C19, CYP2D6 (PMID 23777987)

Sibutramine results in increased expression of protein:
- BAX, DDIT3 (PMID 27838152)

Sibutramine results in increased activity of protein:
- CASP3 (PMID 27838152)

Sibutramine results in increased expression of mRNA:
- DDIT3 (PMID 27838152)

Interactions in context:
- sibutramine inhibits the reaction [CYP2B6 protein results in increased hydroxylation of Bupropion] (PMID 23777987)
- CYP3A4 protein affects the metabolism of sibutramine (PMID 27838152)
- CYP3A4 protein affects the susceptibility to sibutramine (PMID 27838152)
- sibutramine results in decreased expression of and affects the phosphorylation of NOS3 protein (PMID 27838152)

Effects on cell and tissue processes:
- sibutramine results in increased apoptotic process, in Aorta, Endothelial Cells (PMID 27838152)
- 1,3-dihydroxy-4,4,5,5-tetramethyl-2-(4-carboxyphenyl)tetrahydroimidazole promotes the reaction [sibutramine results in increased cell death], in Aorta, Endothelial Cells (PMID 27838152)
- 2,2'-(hydroxynitrosohydrazono)bis-ethanamine inhibits the reaction [sibutramine results in increased cell death], in Aorta, Endothelial Cells (PMID 27838152)
- Acetylcysteine inhibits the reaction [sibutramine results in increased cell death], in Aorta, Endothelial Cells (PMID 27838152)
- benzyloxycarbonylleucyl-leucyl-leucine aldehyde promotes the reaction [sibutramine results in increased cell death], in Aorta, Endothelial Cells (PMID 27838152)
- sibutramine results in increased cell death, in Aorta, Endothelial Cells (PMID 27838152)
- sibutramine metabolite results in increased lipid catabolic process, in Adipocytes (PMID 17111299)
- Acetylcysteine inhibits the reaction [sibutramine results in increased nitric oxide biosynthetic process], in Aorta, Endothelial Cells (PMID 27838152)
- sibutramine results in increased nitric oxide biosynthetic process, in Aorta, Endothelial Cells (PMID 27838152)
- sibutramine results in increased reactive oxygen species biosynthetic process, in Aorta, Endothelial Cells (PMID 27838152)
- Metoprolol inhibits the reaction [sibutramine results in increased regulation of blood pressure], in Cardiovascular System (PMID 12417543)
- sibutramine results in increased regulation of blood pressure, in Cardiovascular System (PMID 12119986, 12417543, 12975638)
- sibutramine results in increased regulation of blood pressure, in Blood Vessels (PMID 21333255)
- Metoprolol inhibits the reaction [sibutramine results in increased regulation of heart rate], in Heart (PMID 12417543)
- sibutramine results in increased regulation of heart rate, in Heart (PMID 11840225, 12119986, 12228789)
- Acetylcysteine inhibits the reaction [sibutramine affects regulation of mitochondrial membrane potential], in Aorta, Endothelial Cells (PMID 27838152)
- sibutramine affects regulation of mitochondrial membrane potential, in Aorta, Endothelial Cells (PMID 27838152)
- sibutramine results in decreased regulation of organ growth, in Heart Ventricles (PMID 12228789)
